Organism: Homo sapiens
Category: Metabolite Pathway / Metabolic

Description:
Larotrectinib is a drug that is not metabolized by the human body as determined by current research and biotransformer analysis. Larotrectinib passes through the liver and is then excreted from the body mainly through the kidney.

Proteins:
Solute carrier organic anion transporter family member 1B1 (SLCO1B1, Q9Y6L6)

Compounds and other labels in the diagram:
Liver

References:
PMID 29126136, PMID 10358072, PMID 10601278, PMID 10644574

Pathway: Larotrectinib Drug Metabolism (SMP0130904)